Cellular mechanisms induced by selenium nanoparticles (SeNPs) leading to apoptosis
Development and Characterization of a Guar Gum Bionanocomposite Loaded with Biogenic Selenium Nanoparticles and Its Cytotoxic Evaluation. José Armando Hernández-Díaz, et al. Gels. 2026 May;12(5). PMC13206234, F17

Schematic representation of the cellular mechanisms induced by selenium nanoparticles (SeNPs) leading to apoptosis. SeNPs enter cells via multiple routes, including endocytosis (receptor-mediated pathways such as TNFR/FAS), pinocytosis, passive diffusion, pore formation, or direct membrane disruption. Once internalized, they activate the extrinsic apoptotic pathway via TRADD/FADD recruitment and caspase-8 activation, which subsequently triggers executioner caspases (caspases-3/6/7). Figure created by the authors using BioRender.com. Agreement number: XC29MCUOMY

Candidate Homo sapiens genes, from OCR of the figure and alias matching: TRAF2, TRADD, FAS, FADD, ENDOG, CAD, ATR, ATM, WEE1, BRCA1
